TMEM253 (Homo sapiens): relations recorded in Comparative Toxicogenomics Database

TMEM253 is affected by S-(1,2-dichlorovinyl)-L-cysteine [PMID 35811015]; aflatoxin B1 [PMID 27153756]; aristolochic acid A [PMID 33212167]; cisplatin [PMID 27392435]; hexamethylene diisocyanate [PMID 25445006]; iron dichloride [PMID 35984750]; lipopolysaccharide [PMID 35811015]; urethane [PMID 28818685].